Target: PIP4P1
Organism: Homo sapiens
Identifier: Q86T03
Protein name: Type 1 phosphatidylinositol 4,5-bisphosphate 4-phosphatase

Regulation collected from pathway and interaction resources:
FOXP3 (Forkhead box protein P3) regulates transcription of PIP4P1 [HTRIdb; PMID 20554955]
MYC (Myc proto-oncogene protein) regulates transcription of PIP4P1 [HTRIdb; PMID 18414489]

Intercellular roles and location: intracellular, plasma membrane, transmembrane